Curated chemical-gene interactions, Comparative Toxicogenomics Database
Organism: Mytilus galloprovincialis

The compound results in increased activity of protein:
- PKM (PMID 15073199)

Interactions in context:
- the compound promotes the reaction [Cadmium results in increased activity of PKM protein] (PMID 15073199)

Compound: Epinephrine (MeSH D004837)
